Relations of Homo sapiens ZNF483 in Comparative Toxicogenomics Database, through Pathway Commons
Pathway Commons computed the links between genes from records about chemicals. Many just mean that two genes share a chemical or a treatment in the cited papers.

ZNF483 has its expression controlled by NOG [PMID 27188386].
ZNF483 is affected by N(alpha)-methyl-L-tryptophan [PMID 31054353]; arsenite(3-) [PMID 23974009]; benzo[a]pyrene [PMID 22316170, 27901495]; bisphenol A [PMID 32387340]; cisplatin [PMID 27392435]; crocidolite asbestos [PMID 29523930]; dorsomorphin [PMID 27188386]; hydroquinone O-beta-D-glucopyranoside [PMID 17103032]; kojic acid [PMID 16595896]; nickel atom [PMID 25583101]; panobinostat [PMID 26272509, 27188386]; paracetamol [PMID 22230336]; phenylmercury acetate [PMID 26272509, 27188386]; potassium chromate [PMID 22714537]; sodium arsenite [PMID 22714537]; sunitinib [PMID 31533062]; valproic acid [PMID 23179753, 26272509, 27188386]; vorinostat [PMID 26272509, 27188386].